A drug

[Properties]
  Formula: C3H6O3(R1)(R2)

[Efficacy]
  Anticholelithogenic

Name of this drug: Monoctanoin (USAN)
KEGG drug D05073
Also called: Moctanin (TN)

[Comment]
  Mixture of glycerol 1-octanoate (80 to 85 percent), glycerol 1-decanoate and glycerol 1,2-diocttanoate (10 to 15 percent), and free glycerol (maximum 2.5 precent)
  glycerol 1-octanoate (R1 = -CO(CH2)6CH3, R2 = -H)
  glycerol 1-decanoate (R1 = -CO(CH2)8CH3, R2 = -H)
  glycerol 1,2-diocttanoate (R1 = -CO(CH2)6CH3, R2 = -CO(CH2)6CH3)
  free glycerol (R1 = -H, R2 = -H)
  Anticholelithic (dissolution of gallstones)

[Cross-references]
  PubChem: 47206800
